Curated chemical-gene interactions, Comparative Toxicogenomics Database
Organism: Rattus norvegicus

Effects on cell and tissue processes:
- the compound results in decreased membrane lipid catabolic process, in Brain (PMID 9703206)

Compound: nitrosobenzene (MeSH C012456)
